A biochemical reaction

## Equation
Alkanesulfonate + 2 H2O + 4 Oxidized ferredoxin <=> Carboxylate + Sulfite + 4 Reduced ferredoxin + H+

## Compounds
  H2O (C00001, H2O)
  Carboxylate (C00060, CO2R)
  H+ (C00080, H)
  Sulfite (C00094, H2SO3)
  Reduced ferredoxin (C00138)
  Oxidized ferredoxin (C00139)
  Alkanesulfonate (C15521, CH3O3SR)

The reaction described above: aliphatic sulfonate:ferredoxin oxidoreductase (sulfite-releasing)
KEGG reaction R13387

## Enzymes
  aliphatic sulfonate oxidoreductase (EC 1.97.1.13)

## Comment
  two-step reaction (see R13385+R13386)
